HSPA5P1 (Homo sapiens): relations recorded in Comparative Toxicogenomics Database

HSPA5P1 is affected by sodium arsenite [PMID 34032870].